# ALOX15 (Polyunsaturated fatty acid lipoxygenase ALOX15, P16050), Homo sapiens

Lipid metabolism enzyme curated in SwissLipids (SLP:000000667). Curated reactions: 16.

1. O2 + (5Z,8Z,11Z,14Z)-eicosatetraenoate => 15(S)-HPETE (RHEA:16870)
2. O2 + (5Z,8Z,11Z,14Z)-eicosatetraenoate => 12(S)-HPETE (RHEA:10429)
3. 1 (15S)-hydroperoxy-(5Z,8Z,11Z,13E)-eicosatetraenoate => 1 (14S,15S)-epoxy-(5Z,8Z,10E,12E)-eicosatetraenoate + 1 H2O (RHEA:50141)
4. 1 (15R)-hydroperoxy-(5Z,8Z,11Z,13E)-eicosatetraenoate => 1 H2O + 1 15-oxo-(5Z,8Z,11Z,13E)-eicosatetraenoate (RHEA:50153)
5. (14R,15S)-epoxy-(5Z,8Z,11Z)-eicosatrienoate + O2 => (12S)-hydroperoxy-(14R,15S)-epoxy-(5Z,8Z,10E)-eicosatrienoate (RHEA:50277)
6. (14R,15S)-epoxy-(5Z,8Z,11Z)-eicosatrienoate + O2 => (5S)-hydroperoxy-(14R,15S)-epoxy-(6E,8Z,11Z)-eicosatrienoate (RHEA:50281)
7. (14S,15R)-epoxy-(5Z,8Z,11Z)-eicosatrienoate + O2 => (12S)-hydroperoxy-(14S,15R)-epoxy-(5Z,8Z,10E)-eicosatrienoate (RHEA:50285)
8. (14S,15R)-epoxy-(5Z,8Z,11Z)-eicosatrienoate + O2 => (8S)-hydroperoxy-(14S,15R)-EET(1-) (RHEA:50289)
9. 1 (5Z,8Z,11Z,14Z)-eicosatetraenoate + 2 O2 => 1 (8S,15S)-dihydroperoxy-(5Z,9E,11Z,13E)-eicosatetraenoate (RHEA:50925)
10. 2 O2 + 1 (5Z,8Z,11Z,14Z)-eicosatetraenoate => 1 (14R,15S)-dihydroperoxy-(5Z,8Z,10E,12E)-eicosatetraenoate (RHEA:50929)
11. (9Z,12Z)-octadecadienoate + O2 => (13S)-hydroperoxy-(9Z,11E)-octadecadienoate (RHEA:22781)
12. 7S-hydroperoxy-(4Z,8E,10Z,13Z,16Z,19Z)-docosahexaenoate + O2 => 7S,14S-dihydroperoxy-(4Z,8E,10Z,12E,16Z,19Z)-docosahexaenoate (RHEA:64725)
13. 7S-hydroperoxy-(4Z,8E,10Z,13Z,16Z,19Z)-docosahexaenoate + O2 => 7S,17S-dihydroperoxy-(4Z,8E,10Z,13Z,15E,19Z)-docosahexaenoate (RHEA:64729)
14. O2 + (4Z,7Z,10Z,13Z,16Z,19Z)-docosahexaenoate => (14S)-hydroperoxy-(4Z,7Z,10Z,12E,16Z,19Z)-docosahexaenoate (RHEA:41333)
15. 1 (4Z,7Z,10Z,13Z,16Z,19Z)-docosahexaenoate + 1 O2 => 1 (17S)-hydroperoxy-(4Z,7Z,10Z,13Z,15E,19Z)-docosahexaenoate (RHEA:50841)
16. (4Z,7Z,10Z,13Z,16Z,19Z)-docosahexaenoate + O2 => 11S-hydroperoxy-(4Z,7Z,9E,13Z,16Z,19Z)-docosahexaenoate (RHEA:64733)